Target: PLXNA3
Organism: Homo sapiens
Identifier: P51805
Protein name: Plexin-A3

Regulation collected from pathway and interaction resources:
FARP2 (FERM, ARHGEF and pleckstrin domain-containing protein 2) acts on PLXNA3 [CellTalkDB, EMBRACE, Fantom5, STRING, iTALK; PMID 32196115]
SEMA3A (Semaphorin-3A) acts on PLXNA3 [CellTalkDB, EMBRACE, Fantom5, STRING, iTALK; PMID 32196115]
SEMA3F (Semaphorin-3F) activates PLXNA3 [CellTalkDB, EMBRACE, Fantom5, HPMR, Ramilowski2015, Wang, connectomeDB2020, iTALK; PMID 15721238]
SEMA5A (Semaphorin-5A) acts on PLXNA3 [CellChatDB, Cellinker; PMID 27533782]
SEMA5B (Semaphorin-5B) acts on PLXNA3 [CellChatDB, Cellinker; PMID 27533782]
Signalling regulators without a cited paper, each inhibits PLXNA3: IGF1 [Wang]
ESR1 (Estrogen receptor) regulates transcription of PLXNA3 [HTRIdb; PMID 18414489]

Intercellular roles and location: adhesion, cell adhesion, cell surface, extracellular, intracellular, plasma membrane, plasma membrane transmembrane, receptor, transmembrane, transmembrane predicted